chlorphenesin carbamate
Homo sapiens, Comparative Toxicogenomics Database, MeSH C015071

Interactions in context:
- chlorphenesin carbamate inhibits the reaction [SLC22A2 protein results in increased uptake of 4-(4-dimethylaminostyryl)-1-methylpyridinium] (PMID 21599003)
